Reaction: (9Z,12Z,15Z)-octadecatrienoate (MNXM1108303) + O2 (MNXM735438) = 2R-HpOTrE (MNXM28288)
Not balanced or not checked.
Compounds:
- (9Z,12Z,15Z)-octadecatrienoate (MNXM1108303; chebi:32387), C18H29O2, charge -1, SMILES CC/C=C\C/C=C\C/C=C\CCCCCCCC(=O)[O-]
- O2 (MNXM735438; chebi:15379), O2, charge 0, SMILES O=O
- 2R-HpOTrE (MNXM28288; chebi:165790), C18H30O5, charge 0, SMILES CC/C=C\C/C(O)=C\C/C=C\CCCCCC[C@@H](OO)C(=O)O

The same reaction in each source database:
- ModelSEED: O2 + H+ + Linolenate = (9Z,12Z,15Z)-2-hydroperoxyoctadeca-9,12,15-trienoic acid

Names: RXNQT-4370.c
EC numbers: 1.13.11.-
Source identifiers: ModelSEED rxn28960
MetaNetX MNXR178619
